Nifedipine (PW124419)

Organism: Homo sapiens
Category: Drug Action

Summary
Nifedipine, or BAY a 1040, is a first generation dihydropyridine L-type calcium channel blocker, similar to nicardipine. Nifedipine was developed by Bayer and first described in the literature, along with other dihydropyridines, in 1972. Since nifedipine's development, second and third generation dihydropyridines have been developed with slower onsets and longer durations of action. The most popular of the third generation dihydropyridines is amlodipine. Nifedipine was granted FDA approval on 31 December 1981. (DrugBank) Nifedipine blocks voltage gated L-type calcium channels in vascular smooth muscle and myocardial cells. This blockage prevents the entry of calcium ions into cells during depolarization, reducing peripheral arterial vascular resistance and dilating coronary arteries. These actions reduce blood pressure and increase the supply of oxygen to the heart, alleviating angina. (DrugBank)

Proteins
Tropomyosin alpha-1 chain (TPM1, P09493); Tropomyosin beta chain (TPM2, P07951); Voltage-dependent P/Q-type calcium channel subunit alpha-1A (CACNA1A, O00555); Voltage-dependent L-type calcium channel subunit beta-1 (CACNB1, Q02641); Voltage-dependent calcium channel subunit alpha-2/delta-2 (CACNA2D2, Q9NY47); Beta-1 adrenergic receptor (ADRB1, P08588); cAMP-dependent protein kinase type I-alpha regulatory subunit (PRKAR1A, P10644); Voltage-dependent L-type calcium channel subunit alpha-1C (CACNA1C, Q13936); Ryanodine receptor 2 (RYR2, Q92736); Muscarinic acetylcholine receptor M2 (CHRM2, P08172); Cardiac phospholamban (PLN, P26678); Sarcoplasmic/endoplasmic reticulum calcium ATPase 2 (ATP2A2, P16615); Inward rectifier potassium channel 4 (KCNJ4, P48050); Potassium voltage-gated channel subfamily D member 3 (KCND3, Q9UK17); Kv channel-interacting protein 2 (KCNIP2, Q9NS61); Potassium voltage-gated channel subfamily A member 5 (KCNA5, P22460); Disks large homolog 1 (DLG1, Q12959); Potassium voltage-gated channel subfamily KQT member 1 (KCNQ1, P51787); Potassium voltage-gated channel subfamily E member 1 (KCNE1, P15382); Potassium voltage-gated channel subfamily E member 2 (KCNE2, Q9Y6J6); ATP-binding cassette sub-family C member 8 (ABCC8, Q09428); ATP-sensitive inward rectifier potassium channel 8 (KCNJ8, Q15842); ATP-sensitive inward rectifier potassium channel 11 (KCNJ11, Q14654); ATP-binding cassette sub-family C member 9 (ABCC9, O60706); Potassium channel subfamily K member 1 (KCNK1, O00180); Sodium/calcium exchanger 1 (SLC8A1, P32418); Potassium/sodium hyperpolarization-activated cyclic nucleotide-gated channel 4 (HCN4, Q9Y3Q4); Sodium channel protein type 5 subunit alpha (SCN5A, Q14524); Beta-2-syntrophin (SNTB2, Q13425); Beta-1-syntrophin (SNTB1, Q13884); Alpha-1-syntrophin (SNTA1, Q13424); Voltage-dependent T-type calcium channel subunit alpha-1H (CACNA1H, O95180); Voltage-dependent T-type calcium channel subunit alpha-1G (CACNA1G, O43497); cAMP-dependent protein kinase catalytic subunit alpha (PRKACA, P17612); Inward rectifier potassium channel 2 (KCNJ2, P63252); G protein-activated inward rectifier potassium channel 1 (KCNJ3, P48549); G protein-activated inward rectifier potassium channel 4 (KCNJ5, P48544); Potassium voltage-gated channel subfamily H member 2 (KCNH2, Q12809); Putative Dol-P-Glc:Glc(2)Man(9)GlcNAc(2)-PP-Dol alpha-1,2-glucosyltransferase (ALG10B, Q5I7T1)

Compounds and other labels in the diagram
Calcium; Nifedipine; Organic Cation; Phosphate; Troponin

References
PMID 29126136, PMID 33376504